MNXR179339: GAPOXNPHOSPHN-RXN

Reaction: NADH (MNXM10) + 2 H(+) (MNXM1) + (2R)-2,3-bisphosphoglycerate (MNXM892) = D-glyceraldehyde 3-phosphate (MNXM1372045) + NAD(+) (MNXM8) + phosphate (MNXM9)
Mass and charge balanced.
Compounds:
- NADH (MNXM10; chebi:57945), C21H27N7O14P2, charge -2, SMILES NC(=O)C1=CN([C@@H]2O[C@H](COP(=O)([O-])OP(=O)([O-])OC[C@H]3O[C@@H](N4C=NC5=C4N=CN=C5N)[C@H](O)[C@@H]3O)[C@@H](O)[C@H]2O)C=CC1
- H(+) (MNXM1; mnx:PROTON), H, charge 1, SMILES [H+]
- (2R)-2,3-bisphosphoglycerate (MNXM892; chebi:58248), C3H3O10P2, charge -5, SMILES O=C([O-])[C@@H](COP(=O)([O-])[O-])OP(=O)([O-])[O-]
- D-glyceraldehyde 3-phosphate (MNXM1372045; chebi:59776), C3H5O6P, charge -2, SMILES O=C[C@H](O)COP(=O)([O-])[O-]
- NAD(+) (MNXM8; chebi:57540), C21H26N7O14P2, charge -1, SMILES NC(=O)C1=CC=C[N+]([C@@H]2O[C@H](COP(=O)([O-])OP(=O)([O-])OC[C@H]3O[C@@H](N4C=NC5=C4N=CN=C5N)[C@H](O)[C@@H]3O)[C@@H](O)[C@H]2O)=C1
- phosphate (MNXM9; chebi:43474), HO4P, charge -2, SMILES [H]OP(=O)([O-])[O-]

The same reaction in each source database:
- ModelSEED rxn30676 (GAPOXNPHOSPHN-RXN; reac_343): NAD + Phosphate + Glyceraldehyde3-phosphate = NADH + 2 H+ + DPG
